A mathematical model


Rules and equations
- d(AMC)/dt = (AMR1 - AMC) / (tu * AMT)
- ANMAL = (ANM - 1) * ANMALD + 1
- OSMAL = CKE - 3.3
- AMRBSC = ANMAL * 0.909 * OSMAL
- AMRT = (AMRBSC - 1) * AMKMUL + 1
- AMR = {0 if AMRT < 0; otherwise AMRT}
- AMR1 = {ALDKNS if ALDKNS > 0; otherwise AMR + ALDINF}
- AM1 = AM1UL - (AM1UL - 1) / ((AM1LL - 1) / (AM1LL - AM1UL) * (AMC - 1) * AMCSNS + 1)
- AM = (AM1 - 1) * ALDMM + 1
- AMKT = (AM - 1) * AMKM + 1
- AMK = {0.2 if AMKT < 0.2; otherwise AMKT}
- AMNAT = (AM - 1) * AMNAM + 1
- AMNA = {AMNALL if AMNAT < AMNALL; AMNAUL if AMNAT > AMNAUL; otherwise AMNAT}

Parameters
ANM = 0.987545; CKE = 4.44092; AMC = 1; ANMALD = 2.5; AMKMUL = 12; ALDINF = 0; ALDKNS = 0; AMT = 60; AM1UL = 5; AM1LL = 0; AMCSNS = 0.65; ALDMM = 2.5
AMKM = 0.5; AMNAM = 0.8; AMNAUL = 15; AMNALL = 0.04; tu (time_unit) = 1 time

This is Guyton1972_Aldosterone (BioModels MODEL0911376350).

Publication: PMID 4334846

This a model from the article:
Circulation: overall regulation.
Guyton AC, Coleman TG, Granger HJ. Annu Rev Physiol 1972;34:13-46 4334846 ,
Abstract:
No abstract available
This model was taken from the CellML repository and automatically converted to SBML.
The original model was: Guyton AC, Coleman TG, Granger HJ. (2008) - version02
The original CellML model was created by:
Terkildsen, Jonna,
The University of Auckland
Auckland Bioengineering Institute